Pathway: lipoprotein biosynthesis (diacylglyceryl transfer)
Organism: Glaesserella parasuis serovar 5 (strain SH0165) (Haemophilus parasuis)

Class: Protein modification

Member: Phosphatidylglycerol--prolipoprotein diacylglyceryl transferase, gene lgt (HAPS_2257), UniProt B8F8N6, EC 2.5.1.145
  L-cysteinyl-[prolipoprotein] + a 1,2-diacyl-sn-glycero-3-phospho-(1'-sn-glycerol) = an S-1,2-diacyl-sn-glyceryl-L-cysteinyl-[prolipoprotein] + sn-glycerol 1-phosphate + H(+) [RHEA:56712]
  Location: Cell inner membrane; Multi-pass membrane protein
  Evidence for the pathway: by sequence model
